Ortholog: tyrosine-protein kinase Yes
KEGG ortholog K05705
Symbol: YES1
EC: 2.7.10.2

Pathways:
  Adherens junction (map04520)

Functional classification:
  KEGG Orthology (KO) > Brite Hierarchies > Protein families: metabolism > Protein kinases
  KEGG Orthology (KO) > Brite Hierarchies > Protein families: genetic information processing > Membrane trafficking
  Enzymes > 2. Transferases > 2.7  Transferring phosphorus-containing groups > 2.7.10  Protein-tyrosine kinases > 2.7.10.2  non-specific protein-tyrosine kinase
  Protein kinases > Non-receptor tyrosine kinases > SRC family
  Membrane trafficking > Exocytosis > Calcium ion-dependent exocytosis > Kinases and associated proteins

Genes in model organisms:
  Homo sapiens (human): YES1
  Mus musculus (house mouse): Yes1
  Rattus norvegicus (rat): Yes1
  Danio rerio (zebrafish): yes1

Cross-references:
  GO: 0004715

References:
  Jung J et al. Clues for c-Yes involvement in the cell cycle and cytokinesis. Cell Cycle 10:1502-3 (2011) doi:10.4161/cc.10.9.15495
